Reaction: (S)-Lactaldehyde + NAD+ <=> Methylglyoxal + NADH + H+
KEGG reaction R10715

[Equation]
(S)-Lactaldehyde + NAD+ <=> Methylglyoxal + NADH + H+

[Compounds]
* NAD+ (C00003, C21H28N7O14P2)
* NADH (C00004, C21H29N7O14P2)
* H+ (C00080, H)
* (S)-Lactaldehyde (C00424, C3H6O2)
* Methylglyoxal (C00546, C3H4O2)

[Substrate-product pairs]
* NAD+ / NADH (RC00001)
* (S)-Lactaldehyde / Methylglyoxal (RC00670)

[Pathways]
* Propanoate metabolism (map00640)
* Metabolic pathways (map01100)

[Enzymes]
* glycerol dehydrogenase (EC 1.1.1.6)

[Orthologs]
* glycerol dehydrogenase (gldA, K00005): E. coli gldA
